Organism: Archaeoglobus fulgidus (strain ATCC 49558 / DSM 4304 / JCM 9628 / NBRC 100126 / VC-16)

Member: Pyridoxal 5'-phosphate synthase subunit PdxS, gene pdxS (AF_0508), UniProt O29742, EC 4.3.3.6
  aldehydo-D-ribose 5-phosphate + D-glyceraldehyde 3-phosphate + L-glutamine = pyridoxal 5'-phosphate + L-glutamate + phosphate + 3 H2O + H(+) [RHEA:31507]
  Evidence for the pathway: by sequence model
Member: Pyridoxal 5'-phosphate synthase subunit PdxT, gene pdxT (AF_0509), UniProt O29741, EC 4.3.3.6, 3.5.1.2
  aldehydo-D-ribose 5-phosphate + D-glyceraldehyde 3-phosphate + L-glutamine = pyridoxal 5'-phosphate + L-glutamate + phosphate + 3 H2O + H(+) [RHEA:31507]
  L-glutamine + H2O = L-glutamate + NH4(+) [RHEA:15889]
  Function: Catalyzes the hydrolysis of glutamine to glutamate and ammonia as part of the biosynthesis of pyridoxal 5'-phosphate. The resulting ammonia molecule is channeled to the active site of PdxS.
  Evidence for the pathway: by sequence model

Pathway: pyridoxal 5'-phosphate biosynthesis (cofactor biosynthesis) in Archaeoglobus fulgidus (strain ATCC 49558 / DSM 4304 / JCM 9628 / NBRC 100126 / VC-16).
